A compound

Properties:
Formula: C9H9NO3
Exact mass: 179.0582
Mol weight: 179.17

Reactions:
4-Hydroxy-1-(3-pyridinyl)-1-butanone <=> this compound (R09438)
4-Oxo-1-(3-pyridyl)-1-butanone + NADP+ + H2O <=> this compound + NADPH + H+ (R10105, EC 1.2.1.83)
Pseudooxynicotine + H2O <=> this compound + Methylamine (R11178)
this compound + H2O + Acceptor <=> 6-Hydroxy-3-succinoylpyridine + Reduced acceptor (R11179, EC 1.5.99.-)

Pathways:
Nicotinate and nicotinamide metabolism (map00760)
Metabolism of xenobiotics by cytochrome P450 (map00980)
Metabolic pathways (map01100)
Microbial metabolism in diverse environments (map01120)
Chemical carcinogenesis - DNA adducts (map05204)

Modules:
Nicotine degradation, pyrrolidine pathway, nicotine => succinate semialdehyde (M00811)

Name of this compound: 3-Succinoylpyridine
KEGG compound C19569
Also called: 4-Oxo-4-(pyridin-3-yl)butanoate

Cross-references:
CAS: 4192-31-8
PubChem: 124490241
